1 2 Propanediol Catabolism in Escherichia coli O139:H28 str. E24377A
Subsystem of iEcE24377_1341, a genome-scale metabolic model of Escherichia coli O139:H28 str. E24377A. It holds 2 reactions and 2 genes.

1. Methylmalonate-semialdehyde dehydrogenase (propanol) (MMSAD2), EC 1.2.1.87
   CoA + NAD+ + Propanal ⇌ H+ + NADH + Propanoyl-CoA  (cytosol)
   Genes: pduP
   Rhea 36028, 36027; KEGG R09097; MetaNetX MNXR101664

2. Alcohol dehydrogenase Propanal (ALCD3ir), EC 1.1.1.202, 1.1.1.21, 1.1.1.2, 1.1.1.1, 1.1.1.51
   H+ + NADH + Propanal ⇌ NAD+ + 1-Propanol  (cytosol)
   Genes: pduQ
   KEGG R02377; MetaNetX MNXR95727

Genes: pduP, pduQ